abamectin
Mus musculus, Comparative Toxicogenomics Database, MeSH C048324

Abamectin results in decreased expression of protein:
- Abcb1a, Actb, Tubb3 (PMID 19879343)

Abamectin results in decreased activity of protein:
- Abcb1a (PMID 17134887)
- Ano1 (PMID 32201246)

Interactions in context:
- abamectin inhibits the reaction [ABCB1A protein results in increased transport of bisbenzimide ethoxide trihydrochloride] (PMID 25865432)
- ABCB1A protein results in decreased susceptibility to abamectin (PMID 9144452)
- abamectin inhibits the reaction [ABCC1 protein results in increased transport of bisbenzimide ethoxide trihydrochloride] (PMID 25865432)

Effects on cell and tissue processes:
- abamectin inhibits the reaction [ANO1 protein results in increased chloride transmembrane transport], in CHO Cells (PMID 32201246)
- abamectin inhibits the reaction [ANO1 protein results in increased chloride transmembrane transport], in Lung, Cell Line, Tumor (PMID 32201246)
- abamectin results in increased negative regulation of cell migration, in Lung, Cell Line, Tumor (PMID 32201246)
- abamectin results in increased negative regulation of cell population proliferation, in Lung, Cell Line, Tumor (PMID 32201246)
- abamectin results in increased positive regulation of apoptotic process, in Lung, Cell Line, Tumor (PMID 32201246)
